aerobic glycerol degradation I (AERO-GLYCEROL-FERM-PWY)

Organism: Pseudomonas aeruginosa PAO1
Source: PAMDB

Proteins:
Enolase (eno, PA3635); Phosphoglycerate kinase (pgk, PA0552); Phosphoglucomutase (pgm, PA5131); Pyruvate kinase II (pykA, PA4329); Glycerol-3-phosphate dehydrogenase [NAD(P)+] (gpsA, PA1614); Glycerol kinase (glpK, PA3582); Triosephosphate isomerase (tpiA, PA4748); Glyceraldehyde-3-phosphate dehydrogenase A (gapA, PA3195); Pyruvate kinase I (pykF, PA1498); probable glyceraldehyde-3-phosphate dehydrogenase (PA3001); probable FAD-dependent glycerol-3-phosphate dehydrogenase (PA3025); probable glyceraldehyde-3-phosphate dehydrogenase triosephosphate dehydrogenase (PA2323)

Metabolites:
Hydrogen ion; ATP; ADP; FAD; Water; NADH; NAD+; FADH2; phosphate; Glycerol; pyruvate; glycerone phosphate; phosphoenolpyruvate; sn-glycerol 3-phosphate; 3-phospho-D-glycerate; D-glyceraldehyde 3-phosphate; 1,3-bisphospho-D-glycerate; 2-phospho-D-glycerate